Organism: Homo sapiens

Ligands in cell-cell communication lists:
- IL18 (Interleukin-18): listed by Baccin 2019 (via LIANA), CellTalkDB, ConnectomeDB2025, EMBRACE (via LIANA), Guide to Pharmacology (via LIANA), LRdb, NicheNet v1, NicheNet v2, OmniPath ligrecextra, Pavlicev 2017, Qiao 2014, Ramilowski 2015, connectomeDB2020, iTALK; secreted ligand; literature supported; stimulation; cytokine; PMID 9792649, 25500532
- IL37 (Interleukin-37): listed by Guide to Pharmacology (via LIANA), OmniPath ligrecextra; stimulation
- APP (Amyloid-beta precursor protein): listed by NicheNet v1; predicted

Receptor: IL18RAP
Protein name: Interleukin-18 receptor accessory protein